Commander complex
Organism: Homo sapiens
Complex Portal accession: CPX-2211
Also called: CCC complex; Retriever complex; COMMD/CCDC22/CCDC93 complex
Assembly: Heterohexadecamer

Role in endosomal protein sorting and in trafficking of transporter proteins between plasma membrane, trans-Golgi network, nucleus, and lysosomes along cargo networks. Required for endosomal recycling of transmembrane cargoes.

Properties: The complex comprises of two sub-assemblies: Retriever composed of VPS35L, VPS26C, and VPS29; and the CCC complex which contains twelve subunits: COMMD1-COMMD10 and the coiled-coil domain-containing proteins CCDC22 and CCDC93. VPS35L is an extended alpha-solenoid that binds VPS26C and VPS29 at its amino- and carboxy-terminal ends respectively to form the Retriever subcomplex. The COMMD proteins form a heterodecameric ring stabilized by extensive interactions with CCDC22 and CCDC93. CCDC22 and CCDC93 adopt a V-shaped coiled-coil structure that connects the CCC and Retriever assemblies and which is bridged by DENND10.

Gene Ontology: endocytic recycling (GO:0032456); endosome membrane (GO:0010008); commander complex (GO:0005789)

Components:
1. VPS26C (Vacuolar protein sorting-associated protein 26C, UniProt O14972)
2. CCDC22 (Coiled-coil domain-containing protein 22, UniProt O60826)
3. CCDC93 (Coiled-coil domain-containing protein 93, UniProt Q567U6)
4. VPS35L (VPS35 endosomal protein-sorting factor-like, UniProt Q7Z3J2)
5. COMMD6 (COMM domain-containing protein 6, UniProt Q7Z4G1)
6. COMMD7 (COMM domain-containing protein 7, UniProt Q86VX2)
7. COMMD2 (COMM domain-containing protein 2, UniProt Q86X83)
8. COMMD1 (COMM domain-containing protein 1, UniProt Q8N668)
9. DENND10 (DENN domain-containing protein 10, UniProt Q8TCE6)
10. COMMD5 (COMM domain-containing protein 5, UniProt Q9GZQ3)
11. COMMD4 (COMM domain-containing protein 4, UniProt Q9H0A8)
12. COMMD8 (COMM domain-containing protein 8, UniProt Q9NX08)
13. COMMD9 (COMM domain-containing protein 9, UniProt Q9P000)
14. COMMD3 (COMM domain-containing protein 3, UniProt Q9UBI1)
15. VPS29 (Vacuolar protein sorting-associated protein 29, UniProt Q9UBQ0)
16. COMMD10 (COMM domain-containing protein 10, UniProt Q9Y6G5)

Disease: Cranio-cerebello-cardiac (3C) syndrome is a rare multiple congenital anomalies syndrome characterized by craniofacial (prominent occiput and forehead, hypertelorism, ocular coloboma, cleft palate), cerebellar (Dandy-Walker malformation, cerebellar vermis hypoplasia) and cardiac (tetralogy of Fallot, atrial and ventricular septal defects) anomalies. [ Orphanet : 7 ]
Reactome: R-HSA-8955646
PDB structures: 8ESD, 8ESE, 8F2R, 8F2U
EMDB maps: EMD-28825, EMD-28827
Evidence: biological system reconstruction evidence based on inference from background scientific knowledge used in manual assertion (ECO:0005547)
References: PMID 28544880, PMID 15799966, PMID 34943955